EC 3.1.3.67, phosphatidylinositol-3,4,5-trisphosphate 3-phosphatase (SABIO-RK enzyme)
Other names: 1-phosphatidyl-1D-myo-inositol-3,4,5-trisphosphate 3-phosphohydrolase; PTEN, MMAC1; phosphatidylinositol-3,4,5-trisphosphate 3-phosphohydrolase
Class: Hydrolases > Acting on ester bonds > Phosphoric monoester hydrolases

Reactions measured:
- H2O + Phosphatidylinositol-3,4,5-trisphosphate <-> Phosphate + 1-Phosphatidyl-D-myo-inositol 4,5-bisphosphate